Possible Homo sapiens genes, matched automatically to the figure's text: CYP2R1, CYP27B1, VDR, CYP11A1, AHR

Caption: Classical and non-canonical vitamin D signaling pathways in epidermal homeostasis and immune modulation. UVB-induced synthesis of vitamin D3 in keratinocytes initiates both classical and alternative activation pathways. The classical pathway involves conversion to 1,25(OH)2D3, which binds VDR–RXR complexes to regulate genes involved in barrier function and immune modulation. The non-canonical CYP11A1 pathway generates secosteroid metabolites that act via VDR or alternative nuclear receptors such as RORα/γ, AhR, LXR, and PPARγ. These pathways collectively influence keratinocyte differentiation, antimicrobial peptide production, dendritic cell tolerance, and T-cell polarization, contributing to the regulation of AD pathogenesis
Paper: Molecular insights into the role of vitamin D in atopic dermatitis: pathogenesis, diagnosis, and emerging therapies. Pengyue Liu, et al. Front Immunol. 2026 Mar 30;17(NA). PMC13071507, F1
Pathway figure: Classical and non-canonical vitamin D signaling pathways in epidermal homeostasis and immune modulation
